Organism: Homo sapiens
Assembly: Heterotetramer

Components:
DOP1A (Protein DOP1A, UniProt Q5JWR5), 2 copies
MON2 (Protein MON2 homolog, UniProt Q7Z3U7), 2 copies

Evidence: physical interaction evidence used in manual assertion (ECO:0000353); intact:EBI-66901741
References: PMID 31324769, PMID 38818041

Complex: DOP1A-MON2, golgi-endosome traffic complex
Complex Portal accession: CPX-26602
Also called: DOPEY1-SF21 complex; KIAA1117-KIAA1040 complex

Phosphatidic acid and phosphatidylinositol-4-phoshate (PI4P)-dependent kinesin-1 adaptor complex which regulates membrane trafficking of cargo proteins between the late Golgi and early endosomes and is crucial for the peripheral positioning of organelles. The DOP1A-MON2 complex promotes centrifugally biased bidirectional transport, whilst inhibiting centripetal-membrane-trafficking and organelle positioning. Missense mutations in the extreme MON2 C-terminal end which interacts with DOP1A is thought to cause a deficit in golgi-endosome protein movement and has been implicated in congenital neurodevelopmental disorders.

Properties: The extreme C-terminal of homodimeric MON2 interacts with the central region of two DOP1A monomers. Dimerization of constitutively expressed homodimeric MON2 occurs through its extreme C-terminal domain. MON2 is probably required to homodimerize DOP1A enabling its bivalent engagement with PI4P.

Gene Ontology: Golgi apparatus (GO:0005794); endolysosome (GO:0036019); Golgi to endosome transport (GO:0006895); endoplasmic reticulum (GO:0005783); kinesin binding (GO:0019894); phosphatidylinositol-4-phosphate binding (GO:0070273)